aurapten
Mus musculus, Comparative Toxicogenomics Database, MeSH C105832

Interactions in context:
- NFE2L2 protein affects the susceptibility to aurapten (PMID 19150646)
